Organism: Homo sapiens

Steps in order:

Reaction 1: Re-acidification of clathrin sculpted monoamine transport vesicle lumen
H+ [cytosol] + ATP [cytosol] => ADP [cytosol] + Pi [cytosol] + H+ [clathrin-sculpted monoamine transport vesicle lumen]
Loading of the monoamine vesicle is preceded by acidifcation of the vesicle by ATPase.
PMID: 10864948
Followed by: step 2
Leads on, in another pathway, to: loading of Serotonin in synaptic vesicles

Reaction 2: Loading of dopamine into synaptic veiscles
DA [cytosol] => DA [clathrin-sculpted monoamine transport vesicle lumen]
Catalyst: SLC18A2 [clathrin-sculpted monoamine transport vesicle membrane], monoamine transmembrane transporter activity
Dopamine is transported from the cytosol into the reacidified clathrin sculpted monoamine transport vesicle by membranous vesicular monoamine transporter
Where:
  DA = dopaminium(1+)
PMID: 17766642, 8095030
Follows, from another pathway: Dopa is decarboxylated to dopamine
Followed by: step 3
Leads on, in another pathway, to: Dopamine synaptic vesicle docking and priming; Dopamine is oxidised to noradrenaline

Reaction 3: Noradrenalin synaptic vesicle docking and priming
Noradrenalin loaded synaptic vesicle [clathrin-coated endocytic vesicle] + CPLX1 [cytosol] + STX1A [plasma membrane] + SNAP25 {S-palmitoyl-L-cysteine at 85, S-palmitoyl-L-cysteine at 88, S-palmitoyl-L-cysteine at 90, S-palmitoyl-L-cysteine at 92} [plasma membrane] + RIMS1:UNC13B:BZRAP1:Alpha-liprin [plasma membrane] + STXBP1-1 [cytosol] => Docked Noradrenalin loaded synaptic vesicle [plasma membrane]
Catalyst: Noradrenalin loaded synaptic vesicle [clathrin-coated endocytic vesicle], SNARE binding
Docking and priming of clathrin sculpted Noradrenaline loaded transport vesicle occurs once the synaptic vesicle has moved from the cytoplasm to a region apposed to the plasma membrane. The details of the docking and priming recation have been worked out using synaptic vesicle loaded with glutamate and similar reactions may occur during the transport cycle of noradrenaline. The vesicle is held in close apposition to the plasma membrane by several proteins that bridge the synaptic vesicle to the plasma membrane. Some of these proteins are in the plasma membrane while others are in the synaptic vesicle. Vesicle fusion is preceded by a priming event where molecular interactions between the docked vesicle and the plasma membrane undergo changes. The molecules in the docking and the priming process are known, however, the exact sequence and the precise molecular changes involved in docking and priming are not well dissected. In this reaction the process of docking and priming has been condensed. It is known that Munc18 along with its interactors is critical for membrane docking and fusion events while Munc 13 along with its interacting proteins is central to priming. Munc 13 could act as a positive regulator for the priming recation. Finally the primed fusion complex is clamped in the pre-fusion form by a Complexin. Complexins are Ca2+ independent cytosolic proteins that bind to partly or fully assembled SNARE complexes. Complexins play both a positive and a negative role in the release process.
Where:
  Noradrenalin loaded synaptic vesicle = complex of Rab3A, SLC18A2, NAd, SYT1, VAMP2
  NAd = (R)-noradrenaline(1+)
  RIMS1:UNC13B:BZRAP1:Alpha-liprin = complex of Alpha-liprins, RIMS1, UNC13B, BZRAP1 (TSPOAP1)
  Alpha-liprins = any of PPFIA1, PPFIA2, PPFIA3, PPFIA4
  Docked Noradrenalin loaded synaptic vesicle = complex of Noradrenalin loaded synaptic vesicle, CPLX1, STX1A, SNAP25 {S-palmitoyl-L-cysteine at 85, S-palmitoyl-L-cysteine at 88, S-palmitoyl-L-cysteine at 90, S-palmitoyl-L-cysteine at 92}, RIMS1:UNC13B:BZRAP1:Alpha-liprin, STXBP1-1
PMID: 9701566, 15935055, 17301226
Followed by: step 4

Reaction 4: Release of noradrenaline at the synapse
Docked Noradrenalin loaded synaptic vesicle [plasma membrane] => SYT1 [plasma membrane] + SNARE complex [plasma membrane] + NAd [extracellular region] + SLC18A2 [plasma membrane] + CPLX1 [cytosol] + Rab3A [plasma membrane] + RIMS1:UNC13B:BZRAP1:Alpha-liprin [plasma membrane] + STXBP1-1 [cytosol]
Catalyst: Docked Noradrenalin loaded synaptic vesicle [plasma membrane], SNARE binding
Once vesicles are docked, primed and ready to be released fusion of the synaptic vesicle with the plasma membrane can be triggered by an influx of Ca2+ through the voltage gated Ca2+ channels (N, P/Q and R type). Ca2+ influx initiates a cascade of events in which the Ca2+ sensing protein, synaptotagmin-1 (sty-1) is central. Sty-1 promotes the membrane fusion between the synaptic vesicle and the plasma membrane by Ca2+ dependant induction of membrane curvature. Synaptotagmin competes with SNARE complex binding in a Ca2+ dependent manner thereby displacing complexin-1 and causing membrane curvature and fusion of the synaptic vesicle with the plasma membrane. The fusion is characterized by the formation of a trans SNARE complex in which SNAP 25, syntaxin and synaptobrevin along with VGLUT1, the glutamate transporter, synaptotagmin, and Rab3a either become a part of the plasma membrane or membrane delimited in the vesicular membrane. Vesicle fusion ultimately results in the release of the noradrenalin into the synaptic cleft.
Where:
  SNARE complex = complex of VAMP2, STX1A, SNAP25 {S-palmitoyl-L-cysteine at 85, S-palmitoyl-L-cysteine at 88, S-palmitoyl-L-cysteine at 90, S-palmitoyl-L-cysteine at 92}
PMID: 17478680, 12519779, 16990140, 17891149
Followed by: step 5

Reaction 5: Uptake of Noradrenaline
NAd [extracellular region] => NAd [cytosol]
Catalyst: SLC22A1,SLC22A2 [plasma membrane], neurotransmitter transmembrane transporter activity
Noradrenaline is cleared from the synaptic cleft by Noaradrenaline uptake transporter. This reaction is carried out by neurons as well as astrocytes.
Where:
  SLC22A1,SLC22A2 = any of SLC22A2, SLC22A1
PMID: 9260930
Followed by: step 6

Reaction 6: Catabolism of Noradrenaline
NAd [cytosol] + O2 [cytosol] + H2O [cytosol] => 3,4-dihydroxyphenylglycolaldehyde [cytoplasm] + NH3 [cytosol] + H2O2 [cytosol]
Catalyst: MAOA:FAD [mitochondrial outer membrane], primary methylamine oxidase activity (EC 1.4.3.21)
Noradrenaline is degraded by Monoamine oxidase A, which contains FAD as a cofactor. Monoamine oxidase is located in the outer mitochondrial membrane facing the cytoplasm. Monoamine oxidase functions as a monomer and is functional both is astrocyes and neurons.
Where:
  3,4-dihydroxyphenylglycolaldehyde = 3,4-dihydroxymandelaldehyde
  MAOA:FAD = complex of MAOA, FAD(3-)
PMID: 8211186

Genes (18): CPLX1, MAOA, PPFIA1, PPFIA2, PPFIA3, PPFIA4, RAB3A, RIMS1, SLC18A2, SLC22A1, SLC22A2, SNAP25, STX1A, STXBP1, SYT1, TSPOAP1, UNC13B, VAMP2

These steps make up the pathway: Norepinephrine Neurotransmitter Release Cycle
Reactome R-HSA-181430; GO: neurotransmitter transport (GO:0006836)

Part of: Neurotransmitter release cycle

Noradrenalin release cycle consists of reacidification of the empty clathrin sculpted monoamine transport vesicle, loading of dopamine into reacidified clathrin coated monamine transport vesicle, conversion of dopamine into Noradrenalin, docking and priming of the noradrenalin synaptic veiscle and then release of noradrenalin synaptic vesicle. In the peripheral nervous system in the peripheral nervous system noradrenalin is stored in large and small dense vesicles and is realesed from large vesicles.
PMID: 17478680, 12519779, 17891149